Ortholog: protein RD3
KEGG ortholog K25404
Symbol: RD3

Diseases
* Leber congenital amaurosis (H00837)

Functional classification
* KEGG Orthology (KO) > Brite Hierarchies > Protein families: signaling and cellular processes > Cilium and associated proteins
* Cilium and associated proteins > Primary cilia and associated proteins > Other primary cilia associated proteins

Genes in model organisms
* Homo sapiens (human): RD3
* Mus musculus (house mouse): Rd3
* Rattus norvegicus (rat): Rd3
* Danio rerio (zebrafish): rd3

References
* Lavorgna G et al. Identification and characterization of C1orf36, a transcript highly expressed in photoreceptor cells, and mutation analysis in retinitis pigmentosa. Biochem Biophys Res Commun 308:414-21 (2003) doi:10.1016/s0006-291x(03)01410-4
